Candidate Homo sapiens genes, from OCR of the figure and alias matching: HMOX1, GABPA, NFE2L2, SIRT1, TIMP1

Caption: Schematic representation of metformin-induced sensitization of NSCLC cells to EGCG. Upper panel: EGCG generates ROS and promotes Nrf2 acetylation, resulting in the translocation of Nrf2 into the nucleus. Nuclear Nrf2 activates HO-1 transcription and thus mediates EGCG resistance. Lower panel: Metformin upregulates SIRT1, which decreases the acetylation of Nrf2 and reduces the nuclear distribution of Nrf2. Inhibition of Nrf2 activation abolishes the expression of the antioxidant HO-1 and sensitizes NSCLC cells to EGCG.
Paper: Metformin Sensitizes Non-small Cell Lung Cancer Cells to an Epigallocatechin-3-Gallate (EGCG) Treatment by Suppressing the Nrf2/HO-1 Signaling Pathway. Chenxiao Yu, et al. Int J Biol Sci. 2017;13(12):1560-1569. PMC5723922, F6
Pathway figure: Schematic representation of metformin-induced sensitization of NSCLC cells to EGCG
